fimbrial chaperone protein
KEGG ortholog K07346
Symbol: fimC

Pathways:
Two-component system (map02020)

Functional classification:
KEGG Orthology (KO) > Brite Hierarchies > Protein families: genetic information processing > Chaperones and folding catalysts
KEGG Orthology (KO) > Brite Hierarchies > Protein families: signaling and cellular processes > Secretion system
KEGG Orthology (KO) > Brite Hierarchies > Protein families: signaling and cellular processes > Bacterial motility proteins
Chaperones and folding catalysts > Other chaperones and cochaperones > PapD
Secretion system > Chaperone-usher system > Type 1 pilus assembly protein
Bacterial motility proteins > Pilus system > Fimbrial proteins

Genes in model organisms:
Escherichia coli K-12 MG1655: elfD, yraI, fimC
Pseudomonas aeruginosa PAO1: cupA2, cupB2, PA4651
Synechocystis sp. PCC 6803: slr1668

Cross-references:
COG: COG3121

References:
Jones CH et al. FimC is a periplasmic PapD-like chaperone that directs assembly of type 1 pili in bacteria. Proc Natl Acad Sci U S A 90:8397-401 (1993) PMID:8104335
Remaut H et al. Fiber formation across the bacterial outer membrane by the chaperone/usher pathway. Cell 133:640-52 (2008) doi:10.1016/j.cell.2008.03.033
